ACVR2A (Homo sapiens): relations recorded in Comparative Toxicogenomics Database
This database curates links between chemicals and genes. Its gene-to-gene pairs are inferred by rule, often only because both genes are linked to the same chemical, so the cited papers may not show a direct effect.

ACVR2A is affected by (-)-demecolcine [PMID 23649840]; Arsenic [PMID 24675094]; CGP 52608 [PMID 28238834]; FR900359 [PMID 37730182]; Vitamin E [PMID 19244175]; Zinc deficiency [PMID 18593933]; benzo[a]pyrene [PMID 27901495]; bisphenol A [PMID 22576693, 25181051, 27685785, 28505145]; cisplatin [PMID 27392435]; cyclosporin A [PMID 25562108]; doxorubicin [PMID 29803840]; ethyl methanesulfonate [PMID 23649840]; folic acid [PMID 21867686]; methyl methanesulfonate [PMID 23649840]; paracetamol [PMID 21420995, 22230336, 33387578]; potassium chromate [PMID 22714537]; silver molecular entity [PMID 29703973]; sodium arsenite [PMID 22714537, 28589171]; sunitinib [PMID 31533062]; urethane [PMID 28818685]; valproic acid [PMID 23179753, 25979313].
ACVR2A is in a complex with RORA.